A biosynthetic gene cluster
Organism: Actinosynnema pretiosum subsp. pretiosum (NCBI taxon 103721)
Biosynthetic class: PKS
Locus: EU827593.1. Evidence linking the locus to the compound: Knock-out studies; Heterologous expression
Annotation: completeness complete, quality questionable.

Genes, in cluster order
mbcRII (ACF35442.1; 994 aa, + strand): mbcRII. role: regulation
mbcO (ACF35443.1; 349 aa, - strand): mbcO. role: precursor biosynthesis; domains Fe-ADH, DHQ_synthase
mbcB (ACF35444.1; 267 aa, - strand): mbcB
mbcAI (ACF35445.1; 6775 aa, + strand): mbcAI. role: scaffold biosynthesis; domain order CAL_domain - PKS_KR - ACP - PKS_KS(Modular-KS) - PKS_AT - PKS_DH - PKS_ER - PKS_KR - PKS_PP - PKS_KS(Modular-KS) - PKS_AT - PKS_DH - PKS_ER - PKS_KR - ACP - PKS_KS(Modular-KS) - PKS_AT - PKS_KR - PKS_PP - PKS_Docking_Cterm
mbcAII (ACF35446.1; 3401 aa, + strand): mbcAII. role: scaffold biosynthesis; domain order PKS_Docking_Nterm - PKS_KS(Modular-KS) - PKS_AT - PKS_DH - PKS_KR - PKS_PP - PKS_KS(Modular-KS) - PKS_AT - PKS_KR - ACP - PKS_Docking_Cterm
mbcAIII (ACF35447.1; 3874 aa, + strand): mbcAIII. role: scaffold biosynthesis; domain order PKS_KS(Modular-KS) - PKS_AT - PKS_DH - PKS_ER - PKS_KR - ACP - PKS_KS(Modular-KS) - PKS_AT - PKS_DH - PKS_KR - PKS_PP
mbcF (ACF35448.1; 258 aa, + strand): mbcF. role: scaffold biosynthesis; Release and cyclization of PKS bound chain
mbcM (ACF35449.1; 523 aa, + strand): mbcM. role: tailoring (shown by knock-out); Bioinformatic analysis plus studies of other post PKS genes confirmed function
mbcC (ACF35450.1; 265 aa, - strand): mbcC. role: precursor biosynthesis
mbcD (ACF35451.1; 386 aa, - strand): mbcD. role: precursor biosynthesis
mbcE (ACF35452.1; 388 aa, - strand): mbcE. role: precursor biosynthesis; domain order Aminotran_1_2
mbcL (ACF35453.1; 143 aa, + strand): mbcL. role: precursor biosynthesis
mbcQ (ACF35454.1; 323 aa, - strand): mbcQ. role: precursor biosynthesis
mbcN (ACF35455.1; 669 aa, - strand): mbcN. role: tailoring; Carbamoyl transferase; homology to gene in related systems; domains Carbam_trans_N
mbcH (ACF35456.1; 363 aa, - strand): mbcH. role: precursor biosynthesis; domain order FkbH
mbcI (ACF35457.1; 385 aa, - strand): mbcI. role: precursor biosynthesis; domains Acyl-CoA_dh_N, Acyl-CoA_dh_M, Acyl-CoA_dh_1
mbcJ (ACF35458.1; 91 aa, - strand): mbcJ. role: precursor biosynthesis; domain order PP-binding
mbcK (ACF35459.1; 288 aa, - strand): mbcK. role: precursor biosynthesis
mbcG (ACF35460.1; 218 aa, + strand): mbcG. role: precursor biosynthesis; domains Methyltransf_3, PCMT
mbcP (ACF35461.1; 422 aa, + strand): mbcP. role: tailoring (shown by knock-out); Desaturase; Bioinformatic analysis plus studies of other post-PKS genes confirmed function inc. complementation; domains p450
mbcS (ACF35462.1; 407 aa, + strand): mbcS. role: tailoring (shown by knock-out); Complementation studies used to verify structure; domains p450
mbcT (ACF35463.1; 271 aa, + strand): mbcT. role: tailoring (shown by knock-out); Complementation studies used to verify function and regiochemistry; domain order oMT
mbcU (ACF35464.1; 261 aa, + strand): mbcU. role: tailoring (shown by knock-out); Complementation studies used to verify function and regiochemistry; domain order oMT

References: PMID 18800759

This cluster makes macbecin, macbecin II (MIBiG BGC0000090).

Compounds
macbecin: C30H42N2O8, 558.2941 Da; SMILES CO[C@H]1C[C@H](C)[C@@H](OC)C2=CC(=O)C=C(NC(=O)\C(C)=C\C=C/[C@@H](C)[C@@H](OC(N)=O)\C(C)=C\[C@H](C)[C@H]1OC)C2=O; database ids npatlas:NPA019946
macbecin II: C30H44N2O8, 560.3098 Da; SMILES COC1CC(C)C(OC)C2=C(O)C(NC(=O)\C(C)=C/C=C\C(C)C(OC(N)=O)\C(C)=C/C(C)C1OC)=CC(O)=C2; bioactivity: anticancer, cytotoxic; structure evidence: NMR; Mass spectrometry; database ids npatlas:NPA07469, pubchem:6438438